demethylmenaquinol-4 biosynthesis (MetaCyc pathway; reactions matched in BKMS-react)

1. geranylgeranyl diphosphate + 1,4-dihydroxy-2-naphthoate + H+ = demethylmenaquinol-4 + diphosphate + CO2
   enzyme: 1,4-dihydroxy-2-naphthoate polyprenyltransferase (EC 2.5.1.74) [Escherichia coli K-12 menA; Bacillus subtilis subsp. subtilis str. 168 menA]
   note: natural substrates
   ids: MetaCyc RXN-19668
Gene names in square brackets are Swiss-Prot proteins with that EC number.